Reaction: 2 L-alanine (MNXM1105732) + ATP (MNXM3) = D-alanyl-D-alanine (MNXM1364010) + H(+) (MNXM1) + ADP (MNXM40333) + phosphate (MNXM9)
Mass and charge balanced.

The same reaction in each source database:
- ModelSEED: ATP + 2 L-Alanine = ADP + Phosphate + H+ + Ala-Ala

Names: L-amino acid ligase (Ala-Ala); LAAL5

Source identifiers: ModelSEED rxn09934
MetaNetX MNXR100993
